MNXR112867: 3'-phosphoadenylyl-sulfate:7-hydroxymethyl-12-methylbenz[a]anthracene sulfotransferase

Reaction: 7-Hydroxymethyl-12-methylbenz[a]anthracene + 3'-phosphoadenylyl sulfate = adenosine 3',5'-bisphosphate + 7-Hydroxymethyl-12-methylbenz[a]anthracene sulfate
Mass and charge balanced.
Compounds:
- 7-Hydroxymethyl-12-methylbenz[a]anthracene (MNXM10421; chebi:82559), C20H16O, charge 0, SMILES CC1=C2C3=C(C=CC=C3)C=CC2=C(CO)C2=CC=CC=C21
- 3'-phosphoadenylyl sulfate (MNXM1104555; chebi:58339), C10H11N5O13P2S, charge -4, SMILES NC1=NC=NC2=C1N=CN2[C@@H]1O[C@H](COP(=O)([O-])OS(=O)(=O)[O-])[C@@H](OP(=O)([O-])[O-])[C@H]1O
- adenosine 3',5'-bisphosphate (MNXM1103458; chebi:58343), C10H11N5O10P2, charge -4, SMILES NC1=NC=NC2=C1N=CN2[C@@H]1O[C@H](COP(=O)([O-])[O-])[C@@H](OP(=O)([O-])[O-])[C@H]1O
- 7-Hydroxymethyl-12-methylbenz[a]anthracene sulfate (MNXM15042; chebi:82560), C20H16O4S, charge 0, SMILES CC1=C2C3=C(C=CC=C3)C=CC2=C(COS(=O)(=O)O)C2=CC=CC=C21
EC numbers: 2.8.2.14 (bile-salt sulfotransferase)

The same reaction in each source database:
- KEGG R09444 (3'-phosphoadenylyl-sulfate:7-hydroxymethyl-12-methylbenz[a]anthracene sulfotransferase): 7-Hydroxymethyl-12-methylbenz[a]anthracene + 3'-Phosphoadenylyl sulfate <=> 7-Hydroxymethyl-12-methylbenz[a]anthracene sulfate + Adenosine 3',5'-bisphosphate
- ModelSEED rxn16281 (3'-phosphoadenylyl-sulfate:7-hydroxymethyl-12-methylbenz[a]anthracene sulfotransferase; R09444): 3-phosphoadenylylsulfate + 7-Hydroxymethyl-12-methylbenz[a]anthracene = Adenosine 3-5-bisphosphate + H+ + 7-Hydroxymethyl-12-methylbenz[a]anthracene sulfate
- VMH HMR_7057: Phosphoadenosine phosphosulfate + 7-Hydroxymethyl-12-Methylbenz[A]Anthracene => adenosine 3,5-bismonophosphate(4-) + 7-Hydroxymethyl-12-Methylbenz[A]Anthracene Sulfate
